RHEA:78783: luteolin + UDP-alpha-D-glucose = isoorientin + UDP + H(+)

Participants:
- luteolin [luteolin-7-olate]: CHEBI:57545; formula C15H9O6, charge -1; SMILES O=c1cc(-c2ccc(O)c(O)c2)oc2cc([O-])cc(O)c12
- UDP-alpha-D-glucose [UDP-α-D-glucose(2−)]: CHEBI:58885; formula C15H22N2O17P2, charge -2; SMILES O=c1ccn([C@@H]2O[C@H](COP(=O)([O-])OP(=O)([O-])O[C@H]3O[C@H](CO)[C@@H](O)[C@H](O)[C@H]3O)[C@@H](O)[C@H]2O)c(=O)[nH]1
- isoorientin [isoorientin(1−)]: CHEBI:58333; formula C21H19O11, charge -1; SMILES O=c1cc(-c2ccc(O)c(O)c2)oc2cc([O-])c([C@@H]3O[C@H](CO)[C@@H](O)[C@H](O)[C@H]3O)c(O)c12
- UDP [UDP(3−)]: CHEBI:58223; formula C9H11N2O12P2, charge -3; SMILES O=c1ccn([C@@H]2O[C@H](COP(=O)([O-])OP(=O)([O-])[O-])[C@@H](O)[C@H]2O)c(=O)[nH]1
- H(+) [hydron]: CHEBI:15378; formula H, charge 1; SMILES [H+]
Reaction SMILES (left to right): O=C1C=C(C2=CC=C(O)C(O)=C2)OC2=CC([O-])=CC(O)=C12.O=C1C=CN([C@@H]2O[C@H](COP(=O)([O-])OP(=O)([O-])O[C@H]3O[C@H](CO)[C@@H](O)[C@H](O)[C@H]3O)[C@@H](O)[C@H]2O)C(=O)N1>>O=C1C=C(C2=CC(O)=C(O)C=C2)OC2=C1C(O)=C([C@@H]1O[C@H](CO)[C@@H](O)[C@H](O)[C@H]1O)C([O-])=C2.O=C1C=CN([C@@H]2O[C@H](COP(=O)([O-])OP(=O)([O-])[O-])[C@@H](O)[C@H]2O)C(=O)N1.[H+]
Status: approved, chemically balanced.
Cross-references: MetaCyc RXN-9081

Enzymes curated in Swiss-Prot (1 proteins, 1 organisms):
- Gentiana triflora (Clustered gentian): UF6CGT1, Isovitexin/isoorientin synthase UF6CGT1 (A0A0B6VIJ5; physiological direction left-to-right; experimental; PMID:25479084, PMID:31399929)

Literature: PMID:31399929, PMID:25479084
